SPTLC3 (Homo sapiens): relations recorded in Comparative Toxicogenomics Database
Pathway Commons computed the links between genes from records about chemicals. Many just mean that two genes share a chemical or a treatment in the cited papers.

SPTLC3 has its expression controlled by NOG [PMID 27188386].
SPTLC3 is affected by 2,3,7,8-tetrachlorodibenzodioxine [PMID 20106945, 21632981, 23152189, 26238291]; Lactic Acid [PMID 30851411]; N(alpha)-methyl-L-tryptophan [PMID 31054353]; Nicotine [PMID 23825647]; Vitamin E [PMID 19244175]; aflatoxin B1 [PMID 20106945, 21632981, 21641981, 27153756]; azaspiracid [PMID 28939011]; azathioprine [PMID 22623647]; benzo[a]pyrene [PMID 20106945, 21632981, 22316170, 26238291, 32234424]; benzo[a]pyrene diol epoxide I [PMID 26238291]; benzo[e]pyrene [PMID 30157460]; beta-naphthoflavone [PMID 32858204]; bis(2-ethylhexyl) phthalate [PMID 31163220]; bisphenol A [PMID 21786754, 27685785, 30903817]; cadmium atom [PMID 35301059]; copper(II) sulfate [PMID 19549813]; cyclosporin A [PMID 20106945, 21632981, 25562108]; cytarabine [PMID 21198554]; dorsomorphin [PMID 27188386]; doxorubicin [PMID 29803840]; formaldehyde [PMID 23649840]; leflunomide [PMID 28988120]; mercury dibromide [PMID 26272509, 27188386]; methapyrilene [PMID 30157460]; methyl methanesulfonate [PMID 23649840].
SPTLC3 is affected by nickel sulfate [PMID 22714537]; paracetamol [PMID 21420995, 29067470]; phenylmercury acetate [PMID 26272509, 27188386]; polychlorobiphenyl [PMID 21334430]; potassium chromate [PMID 22714537]; quercetin [PMID 21632981]; silicon dioxide [PMID 25895662]; sulforaphane [PMID 31838189]; sunitinib [PMID 31533062]; temozolomide [PMID 31758290]; trichostatin A [PMID 24935251]; urethane [PMID 28818685]; valproic acid [PMID 23179753, 24383497, 26272509, 27188386, 28001369]; zoledronic acid [PMID 24714768].